Causal activity model. Organism: Danio rerio.

1. activity of adrb1 [mutant phenotype: PMID 39991834]
   is causally upstream of or within establishment of endothelial barrier [mutant phenotype: PMID 39991834]

Gene products: adrb1

Model: Capillary permeability enabled by adrb1 Drer